Curated chemical-gene interactions, Comparative Toxicogenomics Database (part 36 of 110)
Organism: Homo sapiens

- [NOG protein co-treated with p-Chloromercuribenzoic Acid co-treated with the compound co-treated with 4-(5-benzo(1,3)dioxol-5-yl-4-pyridin-2-yl-1H-imidazol-2-yl)benzamide] results in decreased expression of GABRA5 mRNA (PMID 27188386)
- [NOG protein co-treated with Phenylmercuric Acetate co-treated with the compound co-treated with 4-(5-benzo(1,3)dioxol-5-yl-4-pyridin-2-yl-1H-imidazol-2-yl)benzamide] results in decreased expression of GABRA5 mRNA (PMID 27188386)
- [NOG protein co-treated with Valproic Acid co-treated with the compound co-treated with 4-(5-benzo(1,3)dioxol-5-yl-4-pyridin-2-yl-1H-imidazol-2-yl)benzamide] results in increased expression of GABRA5 mRNA (PMID 27188386)
- [NOG protein co-treated with Valproic Acid co-treated with the compound co-treated with 4-(5-benzo(1,3)dioxol-5-yl-4-pyridin-2-yl-1H-imidazol-2-yl)benzamide] results in increased expression of GABRB1 mRNA (PMID 27188386)
- [NOG protein co-treated with mercuric bromide co-treated with the compound co-treated with 4-(5-benzo(1,3)dioxol-5-yl-4-pyridin-2-yl-1H-imidazol-2-yl)benzamide] results in increased expression of GABRB2 mRNA (PMID 27188386)
- [NOG protein co-treated with Panobinostat co-treated with the compound co-treated with 4-(5-benzo(1,3)dioxol-5-yl-4-pyridin-2-yl-1H-imidazol-2-yl)benzamide] results in increased expression of GABRB2 mRNA (PMID 27188386)
- [NOG protein co-treated with trichostatin A co-treated with the compound co-treated with 4-(5-benzo(1,3)dioxol-5-yl-4-pyridin-2-yl-1H-imidazol-2-yl)benzamide] results in increased expression of GABRB2 mRNA (PMID 27188386)
- [NOG protein co-treated with Valproic Acid co-treated with the compound co-treated with 4-(5-benzo(1,3)dioxol-5-yl-4-pyridin-2-yl-1H-imidazol-2-yl)benzamide] results in increased expression of GABRB2 mRNA (PMID 27188386)
- [NOG protein co-treated with Vorinostat co-treated with the compound co-treated with 4-(5-benzo(1,3)dioxol-5-yl-4-pyridin-2-yl-1H-imidazol-2-yl)benzamide] results in increased expression of GABRB2 mRNA (PMID 27188386)
- [NOG protein co-treated with belinostat co-treated with the compound co-treated with 4-(5-benzo(1,3)dioxol-5-yl-4-pyridin-2-yl-1H-imidazol-2-yl)benzamide] results in increased expression of GABRB3 mRNA (PMID 27188386)
- [NOG protein co-treated with entinostat co-treated with the compound co-treated with 4-(5-benzo(1,3)dioxol-5-yl-4-pyridin-2-yl-1H-imidazol-2-yl)benzamide] results in increased expression of GABRB3 mRNA (PMID 27188386)
- [NOG protein co-treated with mercuric bromide co-treated with the compound co-treated with 4-(5-benzo(1,3)dioxol-5-yl-4-pyridin-2-yl-1H-imidazol-2-yl)benzamide] results in increased expression of GABRB3 mRNA (PMID 27188386)
- [NOG protein co-treated with Mercuric Chloride co-treated with the compound co-treated with 4-(5-benzo(1,3)dioxol-5-yl-4-pyridin-2-yl-1H-imidazol-2-yl)benzamide] results in increased expression of GABRB3 mRNA (PMID 27188386)
- [NOG protein co-treated with methylmercuric chloride co-treated with the compound co-treated with 4-(5-benzo(1,3)dioxol-5-yl-4-pyridin-2-yl-1H-imidazol-2-yl)benzamide] results in increased expression of GABRB3 mRNA (PMID 27188386)
- [NOG protein co-treated with Panobinostat co-treated with the compound co-treated with 4-(5-benzo(1,3)dioxol-5-yl-4-pyridin-2-yl-1H-imidazol-2-yl)benzamide] results in increased expression of GABRB3 mRNA (PMID 27188386)
- [NOG protein co-treated with p-Chloromercuribenzoic Acid co-treated with the compound co-treated with 4-(5-benzo(1,3)dioxol-5-yl-4-pyridin-2-yl-1H-imidazol-2-yl)benzamide] results in increased expression of GABRB3 mRNA (PMID 27188386)
- [NOG protein co-treated with Phenylmercuric Acetate co-treated with the compound co-treated with 4-(5-benzo(1,3)dioxol-5-yl-4-pyridin-2-yl-1H-imidazol-2-yl)benzamide] results in increased expression of GABRB3 mRNA (PMID 27188386)
- [NOG protein co-treated with trichostatin A co-treated with the compound co-treated with 4-(5-benzo(1,3)dioxol-5-yl-4-pyridin-2-yl-1H-imidazol-2-yl)benzamide] results in increased expression of GABRB3 mRNA (PMID 27188386)
- [NOG protein co-treated with Valproic Acid co-treated with the compound co-treated with 4-(5-benzo(1,3)dioxol-5-yl-4-pyridin-2-yl-1H-imidazol-2-yl)benzamide] results in increased expression of GABRB3 mRNA (PMID 27188386)
- [NOG protein co-treated with Valproic Acid co-treated with the compound co-treated with 4-(5-benzo(1,3)dioxol-5-yl-4-pyridin-2-yl-1H-imidazol-2-yl)benzamide] results in increased expression of GABRG2 mRNA (PMID 27188386)
- [NOG protein co-treated with mercuric bromide co-treated with the compound co-treated with 4-(5-benzo(1,3)dioxol-5-yl-4-pyridin-2-yl-1H-imidazol-2-yl)benzamide] results in increased expression of GABRP mRNA (PMID 27188386)
- [NOG protein co-treated with Panobinostat co-treated with the compound co-treated with 4-(5-benzo(1,3)dioxol-5-yl-4-pyridin-2-yl-1H-imidazol-2-yl)benzamide] results in increased expression of GABRP mRNA (PMID 27188386)
- [NOG protein co-treated with Valproic Acid co-treated with the compound co-treated with 4-(5-benzo(1,3)dioxol-5-yl-4-pyridin-2-yl-1H-imidazol-2-yl)benzamide] results in increased expression of GABRP mRNA (PMID 27188386)
- [NOG protein co-treated with belinostat co-treated with the compound co-treated with 4-(5-benzo(1,3)dioxol-5-yl-4-pyridin-2-yl-1H-imidazol-2-yl)benzamide] results in increased expression of GAD1 mRNA (PMID 27188386)
- [NOG protein co-treated with entinostat co-treated with the compound co-treated with 4-(5-benzo(1,3)dioxol-5-yl-4-pyridin-2-yl-1H-imidazol-2-yl)benzamide] results in increased expression of GAD1 mRNA (PMID 27188386)
- [NOG protein co-treated with methylmercuric chloride co-treated with the compound co-treated with 4-(5-benzo(1,3)dioxol-5-yl-4-pyridin-2-yl-1H-imidazol-2-yl)benzamide] results in increased expression of GAD1 mRNA (PMID 27188386)
- [NOG protein co-treated with Panobinostat co-treated with the compound co-treated with 4-(5-benzo(1,3)dioxol-5-yl-4-pyridin-2-yl-1H-imidazol-2-yl)benzamide] results in increased expression of GAD1 mRNA (PMID 27188386)
- [NOG protein co-treated with Phenylmercuric Acetate co-treated with the compound co-treated with 4-(5-benzo(1,3)dioxol-5-yl-4-pyridin-2-yl-1H-imidazol-2-yl)benzamide] results in decreased expression of GAD1 mRNA (PMID 27188386)
- [NOG protein co-treated with trichostatin A co-treated with the compound co-treated with 4-(5-benzo(1,3)dioxol-5-yl-4-pyridin-2-yl-1H-imidazol-2-yl)benzamide] results in increased expression of GAD1 mRNA (PMID 27188386)
- [NOG protein co-treated with Vorinostat co-treated with the compound co-treated with 4-(5-benzo(1,3)dioxol-5-yl-4-pyridin-2-yl-1H-imidazol-2-yl)benzamide] results in increased expression of GAD1 mRNA (PMID 27188386)
- [NOG protein co-treated with Panobinostat co-treated with the compound co-treated with 4-(5-benzo(1,3)dioxol-5-yl-4-pyridin-2-yl-1H-imidazol-2-yl)benzamide] results in decreased expression of GAD2 mRNA (PMID 27188386)
- [NOG protein co-treated with Phenylmercuric Acetate co-treated with the compound co-treated with 4-(5-benzo(1,3)dioxol-5-yl-4-pyridin-2-yl-1H-imidazol-2-yl)benzamide] results in decreased expression of GAD2 mRNA (PMID 27188386)
- [NOG protein co-treated with Valproic Acid co-treated with the compound co-treated with 4-(5-benzo(1,3)dioxol-5-yl-4-pyridin-2-yl-1H-imidazol-2-yl)benzamide] results in decreased expression of GAD2 mRNA (PMID 27188386)
- [NOG protein co-treated with mercuric bromide co-treated with the compound co-treated with 4-(5-benzo(1,3)dioxol-5-yl-4-pyridin-2-yl-1H-imidazol-2-yl)benzamide] results in increased expression of GADD45A mRNA (PMID 27188386)
- [NOG protein co-treated with methylmercuric chloride co-treated with the compound co-treated with 4-(5-benzo(1,3)dioxol-5-yl-4-pyridin-2-yl-1H-imidazol-2-yl)benzamide] results in increased expression of GADD45A mRNA (PMID 27188386)
- [NOG protein co-treated with Panobinostat co-treated with the compound co-treated with 4-(5-benzo(1,3)dioxol-5-yl-4-pyridin-2-yl-1H-imidazol-2-yl)benzamide] results in increased expression of GADD45A mRNA (PMID 27188386)
- [NOG protein co-treated with p-Chloromercuribenzoic Acid co-treated with the compound co-treated with 4-(5-benzo(1,3)dioxol-5-yl-4-pyridin-2-yl-1H-imidazol-2-yl)benzamide] results in increased expression of GADD45A mRNA (PMID 27188386)
- [NOG protein co-treated with Phenylmercuric Acetate co-treated with the compound co-treated with 4-(5-benzo(1,3)dioxol-5-yl-4-pyridin-2-yl-1H-imidazol-2-yl)benzamide] results in increased expression of GADD45A mRNA (PMID 27188386)
- [NOG protein co-treated with trichostatin A co-treated with the compound co-treated with 4-(5-benzo(1,3)dioxol-5-yl-4-pyridin-2-yl-1H-imidazol-2-yl)benzamide] results in increased expression of GADD45A mRNA (PMID 27188386)
- [NOG protein co-treated with Valproic Acid co-treated with the compound co-treated with 4-(5-benzo(1,3)dioxol-5-yl-4-pyridin-2-yl-1H-imidazol-2-yl)benzamide] results in increased expression of GADD45A mRNA (PMID 27188386)
- [NOG protein co-treated with entinostat co-treated with the compound co-treated with 4-(5-benzo(1,3)dioxol-5-yl-4-pyridin-2-yl-1H-imidazol-2-yl)benzamide] results in increased expression of GADD45B mRNA (PMID 27188386)
- [NOG protein co-treated with mercuric bromide co-treated with the compound co-treated with 4-(5-benzo(1,3)dioxol-5-yl-4-pyridin-2-yl-1H-imidazol-2-yl)benzamide] results in increased expression of GADD45B mRNA (PMID 27188386)
- [NOG protein co-treated with Panobinostat co-treated with the compound co-treated with 4-(5-benzo(1,3)dioxol-5-yl-4-pyridin-2-yl-1H-imidazol-2-yl)benzamide] results in increased expression of GADD45B mRNA (PMID 27188386)
- [NOG protein co-treated with p-Chloromercuribenzoic Acid co-treated with the compound co-treated with 4-(5-benzo(1,3)dioxol-5-yl-4-pyridin-2-yl-1H-imidazol-2-yl)benzamide] results in increased expression of GADD45B mRNA (PMID 27188386)
- [NOG protein co-treated with Phenylmercuric Acetate co-treated with the compound co-treated with 4-(5-benzo(1,3)dioxol-5-yl-4-pyridin-2-yl-1H-imidazol-2-yl)benzamide] results in increased expression of GADD45B mRNA (PMID 27188386)
- [NOG protein co-treated with trichostatin A co-treated with the compound co-treated with 4-(5-benzo(1,3)dioxol-5-yl-4-pyridin-2-yl-1H-imidazol-2-yl)benzamide] results in increased expression of GADD45B mRNA (PMID 27188386)
- [NOG protein co-treated with Phenylmercuric Acetate co-treated with the compound co-treated with 4-(5-benzo(1,3)dioxol-5-yl-4-pyridin-2-yl-1H-imidazol-2-yl)benzamide] results in increased expression of GADD45G mRNA (PMID 27188386)
- [NOG protein co-treated with entinostat co-treated with the compound co-treated with 4-(5-benzo(1,3)dioxol-5-yl-4-pyridin-2-yl-1H-imidazol-2-yl)benzamide] results in increased expression of GAL mRNA (PMID 27188386)
- [NOG protein co-treated with mercuric bromide co-treated with the compound co-treated with 4-(5-benzo(1,3)dioxol-5-yl-4-pyridin-2-yl-1H-imidazol-2-yl)benzamide] results in decreased expression of GAL mRNA (PMID 27188386)
- [NOG protein co-treated with p-Chloromercuribenzoic Acid co-treated with the compound co-treated with 4-(5-benzo(1,3)dioxol-5-yl-4-pyridin-2-yl-1H-imidazol-2-yl)benzamide] results in decreased expression of GAL mRNA (PMID 27188386)
- [NOG protein co-treated with Phenylmercuric Acetate co-treated with the compound co-treated with 4-(5-benzo(1,3)dioxol-5-yl-4-pyridin-2-yl-1H-imidazol-2-yl)benzamide] results in decreased expression of GAL mRNA (PMID 27188386)
- [NOG protein co-treated with entinostat co-treated with the compound co-treated with 4-(5-benzo(1,3)dioxol-5-yl-4-pyridin-2-yl-1H-imidazol-2-yl)benzamide] results in decreased expression of GALC mRNA (PMID 27188386)
- [NOG protein co-treated with Phenylmercuric Acetate co-treated with the compound co-treated with 4-(5-benzo(1,3)dioxol-5-yl-4-pyridin-2-yl-1H-imidazol-2-yl)benzamide] results in increased expression of GALE mRNA (PMID 27188386)
- [NOG protein co-treated with Valproic Acid co-treated with the compound co-treated with 4-(5-benzo(1,3)dioxol-5-yl-4-pyridin-2-yl-1H-imidazol-2-yl)benzamide] results in increased expression of GALE mRNA (PMID 27188386)
- [NOG protein co-treated with mercuric bromide co-treated with the compound co-treated with 4-(5-benzo(1,3)dioxol-5-yl-4-pyridin-2-yl-1H-imidazol-2-yl)benzamide] results in decreased expression of GALNT10 mRNA (PMID 27188386)
- [NOG protein co-treated with p-Chloromercuribenzoic Acid co-treated with the compound co-treated with 4-(5-benzo(1,3)dioxol-5-yl-4-pyridin-2-yl-1H-imidazol-2-yl)benzamide] results in decreased expression of GALNT10 mRNA (PMID 27188386)
- [NOG protein co-treated with trichostatin A co-treated with the compound co-treated with 4-(5-benzo(1,3)dioxol-5-yl-4-pyridin-2-yl-1H-imidazol-2-yl)benzamide] results in decreased expression of GALNT10 mRNA (PMID 27188386)
- [NOG protein co-treated with Valproic Acid co-treated with the compound co-treated with 4-(5-benzo(1,3)dioxol-5-yl-4-pyridin-2-yl-1H-imidazol-2-yl)benzamide] results in decreased expression of GALNT10 mRNA (PMID 27188386)
- [NOG protein co-treated with Phenylmercuric Acetate co-treated with the compound co-treated with 4-(5-benzo(1,3)dioxol-5-yl-4-pyridin-2-yl-1H-imidazol-2-yl)benzamide] results in decreased expression of GALNT12 mRNA (PMID 27188386)
- [NOG protein co-treated with Valproic Acid co-treated with the compound co-treated with 4-(5-benzo(1,3)dioxol-5-yl-4-pyridin-2-yl-1H-imidazol-2-yl)benzamide] results in increased expression of GALNT13 mRNA (PMID 27188386)
- [NOG protein co-treated with mercuric bromide co-treated with the compound co-treated with 4-(5-benzo(1,3)dioxol-5-yl-4-pyridin-2-yl-1H-imidazol-2-yl)benzamide] results in decreased expression of GALNT14 mRNA (PMID 27188386)
- [NOG protein co-treated with p-Chloromercuribenzoic Acid co-treated with the compound co-treated with 4-(5-benzo(1,3)dioxol-5-yl-4-pyridin-2-yl-1H-imidazol-2-yl)benzamide] results in decreased expression of GALNT14 mRNA (PMID 27188386)
- [NOG protein co-treated with Phenylmercuric Acetate co-treated with the compound co-treated with 4-(5-benzo(1,3)dioxol-5-yl-4-pyridin-2-yl-1H-imidazol-2-yl)benzamide] results in decreased expression of GALNT14 mRNA (PMID 27188386)
- [NOG protein co-treated with Phenylmercuric Acetate co-treated with the compound co-treated with 4-(5-benzo(1,3)dioxol-5-yl-4-pyridin-2-yl-1H-imidazol-2-yl)benzamide] results in decreased expression of GALNT16 mRNA (PMID 27188386)
- [NOG protein co-treated with trichostatin A co-treated with the compound co-treated with 4-(5-benzo(1,3)dioxol-5-yl-4-pyridin-2-yl-1H-imidazol-2-yl)benzamide] results in decreased expression of GALNT16 mRNA (PMID 27188386)
- [NOG protein co-treated with Valproic Acid co-treated with the compound co-treated with 4-(5-benzo(1,3)dioxol-5-yl-4-pyridin-2-yl-1H-imidazol-2-yl)benzamide] results in decreased expression of GALNT17 mRNA (PMID 27188386)
- [NOG protein co-treated with Panobinostat co-treated with the compound co-treated with 4-(5-benzo(1,3)dioxol-5-yl-4-pyridin-2-yl-1H-imidazol-2-yl)benzamide] results in increased expression of GALNT18 mRNA (PMID 27188386)
- [NOG protein co-treated with Phenylmercuric Acetate co-treated with the compound co-treated with 4-(5-benzo(1,3)dioxol-5-yl-4-pyridin-2-yl-1H-imidazol-2-yl)benzamide] results in decreased expression of GALNT18 mRNA (PMID 27188386)
- [NOG protein co-treated with Valproic Acid co-treated with the compound co-treated with 4-(5-benzo(1,3)dioxol-5-yl-4-pyridin-2-yl-1H-imidazol-2-yl)benzamide] results in increased expression of GALNT18 mRNA (PMID 27188386)
- [NOG protein co-treated with Phenylmercuric Acetate co-treated with the compound co-treated with 4-(5-benzo(1,3)dioxol-5-yl-4-pyridin-2-yl-1H-imidazol-2-yl)benzamide] results in increased expression of GALNT2 mRNA (PMID 27188386)
- [NOG protein co-treated with Valproic Acid co-treated with the compound co-treated with 4-(5-benzo(1,3)dioxol-5-yl-4-pyridin-2-yl-1H-imidazol-2-yl)benzamide] results in increased expression of GALNT2 mRNA (PMID 27188386)
- [NOG protein co-treated with belinostat co-treated with the compound co-treated with 4-(5-benzo(1,3)dioxol-5-yl-4-pyridin-2-yl-1H-imidazol-2-yl)benzamide] results in increased expression of GALNT3 mRNA (PMID 27188386)
- [NOG protein co-treated with entinostat co-treated with the compound co-treated with 4-(5-benzo(1,3)dioxol-5-yl-4-pyridin-2-yl-1H-imidazol-2-yl)benzamide] results in increased expression of GALNT3 mRNA (PMID 27188386)
- [NOG protein co-treated with mercuric bromide co-treated with the compound co-treated with 4-(5-benzo(1,3)dioxol-5-yl-4-pyridin-2-yl-1H-imidazol-2-yl)benzamide] results in increased expression of GALNT3 mRNA (PMID 27188386)
- [NOG protein co-treated with Panobinostat co-treated with the compound co-treated with 4-(5-benzo(1,3)dioxol-5-yl-4-pyridin-2-yl-1H-imidazol-2-yl)benzamide] results in increased expression of GALNT3 mRNA (PMID 27188386)
- [NOG protein co-treated with p-Chloromercuribenzoic Acid co-treated with the compound co-treated with 4-(5-benzo(1,3)dioxol-5-yl-4-pyridin-2-yl-1H-imidazol-2-yl)benzamide] results in increased expression of GALNT3 mRNA (PMID 27188386)
- [NOG protein co-treated with Phenylmercuric Acetate co-treated with the compound co-treated with 4-(5-benzo(1,3)dioxol-5-yl-4-pyridin-2-yl-1H-imidazol-2-yl)benzamide] results in increased expression of GALNT3 mRNA (PMID 27188386)
- [NOG protein co-treated with trichostatin A co-treated with the compound co-treated with 4-(5-benzo(1,3)dioxol-5-yl-4-pyridin-2-yl-1H-imidazol-2-yl)benzamide] results in increased expression of GALNT3 mRNA (PMID 27188386)
- [NOG protein co-treated with Valproic Acid co-treated with the compound co-treated with 4-(5-benzo(1,3)dioxol-5-yl-4-pyridin-2-yl-1H-imidazol-2-yl)benzamide] results in increased expression of GALNT3 mRNA (PMID 27188386)
- [NOG protein co-treated with Vorinostat co-treated with the compound co-treated with 4-(5-benzo(1,3)dioxol-5-yl-4-pyridin-2-yl-1H-imidazol-2-yl)benzamide] results in increased expression of GALNT3 mRNA (PMID 27188386)
- [NOG protein co-treated with entinostat co-treated with the compound co-treated with 4-(5-benzo(1,3)dioxol-5-yl-4-pyridin-2-yl-1H-imidazol-2-yl)benzamide] results in increased expression of GALNT6 mRNA (PMID 27188386)
- [NOG protein co-treated with entinostat co-treated with the compound co-treated with 4-(5-benzo(1,3)dioxol-5-yl-4-pyridin-2-yl-1H-imidazol-2-yl)benzamide] results in decreased expression of GALP mRNA (PMID 27188386)
- [NOG protein co-treated with Phenylmercuric Acetate co-treated with the compound co-treated with 4-(5-benzo(1,3)dioxol-5-yl-4-pyridin-2-yl-1H-imidazol-2-yl)benzamide] results in decreased expression of GALP mRNA (PMID 27188386)
- [NOG protein co-treated with trichostatin A co-treated with the compound co-treated with 4-(5-benzo(1,3)dioxol-5-yl-4-pyridin-2-yl-1H-imidazol-2-yl)benzamide] results in decreased expression of GALP mRNA (PMID 27188386)
- [NOG protein co-treated with Phenylmercuric Acetate co-treated with the compound co-treated with 4-(5-benzo(1,3)dioxol-5-yl-4-pyridin-2-yl-1H-imidazol-2-yl)benzamide] results in increased expression of GALR1 mRNA (PMID 27188386)
- [NOG protein co-treated with belinostat co-treated with the compound co-treated with 4-(5-benzo(1,3)dioxol-5-yl-4-pyridin-2-yl-1H-imidazol-2-yl)benzamide] results in increased expression of GAP43 mRNA (PMID 27188386)
- [NOG protein co-treated with entinostat co-treated with the compound co-treated with 4-(5-benzo(1,3)dioxol-5-yl-4-pyridin-2-yl-1H-imidazol-2-yl)benzamide] results in increased expression of GAP43 mRNA (PMID 27188386)
- [NOG protein co-treated with Panobinostat co-treated with the compound co-treated with 4-(5-benzo(1,3)dioxol-5-yl-4-pyridin-2-yl-1H-imidazol-2-yl)benzamide] results in increased expression of GAP43 mRNA (PMID 27188386)
- [NOG protein co-treated with trichostatin A co-treated with the compound co-treated with 4-(5-benzo(1,3)dioxol-5-yl-4-pyridin-2-yl-1H-imidazol-2-yl)benzamide] results in increased expression of GAP43 mRNA (PMID 27188386)
- [NOG protein co-treated with Valproic Acid co-treated with the compound co-treated with 4-(5-benzo(1,3)dioxol-5-yl-4-pyridin-2-yl-1H-imidazol-2-yl)benzamide] results in increased expression of GAP43 mRNA (PMID 27188386)
- [NOG protein co-treated with Vorinostat co-treated with the compound co-treated with 4-(5-benzo(1,3)dioxol-5-yl-4-pyridin-2-yl-1H-imidazol-2-yl)benzamide] results in increased expression of GAP43 mRNA (PMID 27188386)
- [NOG protein co-treated with Phenylmercuric Acetate co-treated with the compound co-treated with 4-(5-benzo(1,3)dioxol-5-yl-4-pyridin-2-yl-1H-imidazol-2-yl)benzamide] results in decreased expression of GARIN1B mRNA (PMID 27188386)
- [NOG protein co-treated with trichostatin A co-treated with the compound co-treated with 4-(5-benzo(1,3)dioxol-5-yl-4-pyridin-2-yl-1H-imidazol-2-yl)benzamide] results in decreased expression of GARIN1B mRNA (PMID 27188386)
- [NOG protein co-treated with Valproic Acid co-treated with the compound co-treated with 4-(5-benzo(1,3)dioxol-5-yl-4-pyridin-2-yl-1H-imidazol-2-yl)benzamide] results in decreased expression of GARIN1B mRNA (PMID 27188386)
- [NOG protein co-treated with entinostat co-treated with the compound co-treated with 4-(5-benzo(1,3)dioxol-5-yl-4-pyridin-2-yl-1H-imidazol-2-yl)benzamide] results in increased expression of GARIN5A mRNA (PMID 27188386)
- [NOG protein co-treated with p-Chloromercuribenzoic Acid co-treated with the compound co-treated with 4-(5-benzo(1,3)dioxol-5-yl-4-pyridin-2-yl-1H-imidazol-2-yl)benzamide] results in increased expression of GARS1 mRNA (PMID 27188386)
- [NOG protein co-treated with entinostat co-treated with the compound co-treated with 4-(5-benzo(1,3)dioxol-5-yl-4-pyridin-2-yl-1H-imidazol-2-yl)benzamide] results in decreased expression of GAS1 mRNA (PMID 27188386)
- [NOG protein co-treated with mercuric bromide co-treated with the compound co-treated with 4-(5-benzo(1,3)dioxol-5-yl-4-pyridin-2-yl-1H-imidazol-2-yl)benzamide] results in decreased expression of GAS1 mRNA (PMID 27188386)
- [NOG protein co-treated with p-Chloromercuribenzoic Acid co-treated with the compound co-treated with 4-(5-benzo(1,3)dioxol-5-yl-4-pyridin-2-yl-1H-imidazol-2-yl)benzamide] results in decreased expression of GAS1 mRNA (PMID 27188386)
- [NOG protein co-treated with Phenylmercuric Acetate co-treated with the compound co-treated with 4-(5-benzo(1,3)dioxol-5-yl-4-pyridin-2-yl-1H-imidazol-2-yl)benzamide] results in decreased expression of GAS1 mRNA (PMID 27188386)
- [NOG protein co-treated with Valproic Acid co-treated with the compound co-treated with 4-(5-benzo(1,3)dioxol-5-yl-4-pyridin-2-yl-1H-imidazol-2-yl)benzamide] results in increased expression of GAS2 mRNA (PMID 27188386)
- [NOG protein co-treated with mercuric bromide co-treated with the compound co-treated with 4-(5-benzo(1,3)dioxol-5-yl-4-pyridin-2-yl-1H-imidazol-2-yl)benzamide] results in decreased expression of GAS2L1 mRNA (PMID 27188386)
- [NOG protein co-treated with trichostatin A co-treated with the compound co-treated with 4-(5-benzo(1,3)dioxol-5-yl-4-pyridin-2-yl-1H-imidazol-2-yl)benzamide] results in increased expression of GAS5 mRNA (PMID 27188386)
- [NOG protein co-treated with Valproic Acid co-treated with the compound co-treated with 4-(5-benzo(1,3)dioxol-5-yl-4-pyridin-2-yl-1H-imidazol-2-yl)benzamide] results in increased expression of GAS5 mRNA (PMID 27188386)
- [NOG protein co-treated with Phenylmercuric Acetate co-treated with the compound co-treated with 4-(5-benzo(1,3)dioxol-5-yl-4-pyridin-2-yl-1H-imidazol-2-yl)benzamide] results in increased expression of GAS6 mRNA (PMID 27188386)
- [NOG protein co-treated with Panobinostat co-treated with the compound co-treated with 4-(5-benzo(1,3)dioxol-5-yl-4-pyridin-2-yl-1H-imidazol-2-yl)benzamide] results in increased expression of GAS7 mRNA (PMID 27188386)
- [NOG protein co-treated with Phenylmercuric Acetate co-treated with the compound co-treated with 4-(5-benzo(1,3)dioxol-5-yl-4-pyridin-2-yl-1H-imidazol-2-yl)benzamide] results in increased expression of GAS7 mRNA (PMID 27188386)
- [NOG protein co-treated with Valproic Acid co-treated with the compound co-treated with 4-(5-benzo(1,3)dioxol-5-yl-4-pyridin-2-yl-1H-imidazol-2-yl)benzamide] results in increased expression of GAS7 mRNA (PMID 27188386)
- [NOG protein co-treated with Vorinostat co-treated with the compound co-treated with 4-(5-benzo(1,3)dioxol-5-yl-4-pyridin-2-yl-1H-imidazol-2-yl)benzamide] results in decreased expression of GAS7 mRNA (PMID 27188386)
- [NOG protein co-treated with entinostat co-treated with the compound co-treated with 4-(5-benzo(1,3)dioxol-5-yl-4-pyridin-2-yl-1H-imidazol-2-yl)benzamide] results in decreased expression of GASK1A mRNA (PMID 27188386)
- [NOG protein co-treated with Phenylmercuric Acetate co-treated with the compound co-treated with 4-(5-benzo(1,3)dioxol-5-yl-4-pyridin-2-yl-1H-imidazol-2-yl)benzamide] results in decreased expression of GASK1A mRNA (PMID 27188386)
- [NOG protein co-treated with mercuric bromide co-treated with the compound co-treated with 4-(5-benzo(1,3)dioxol-5-yl-4-pyridin-2-yl-1H-imidazol-2-yl)benzamide] results in increased expression of GASK1B mRNA (PMID 27188386)
- [NOG protein co-treated with Phenylmercuric Acetate co-treated with the compound co-treated with 4-(5-benzo(1,3)dioxol-5-yl-4-pyridin-2-yl-1H-imidazol-2-yl)benzamide] results in increased expression of GASK1B mRNA (PMID 27188386)
- [NOG protein co-treated with entinostat co-treated with the compound co-treated with 4-(5-benzo(1,3)dioxol-5-yl-4-pyridin-2-yl-1H-imidazol-2-yl)benzamide] results in increased expression of GATA2 mRNA (PMID 27188386)
- [NOG protein co-treated with mercuric bromide co-treated with the compound co-treated with 4-(5-benzo(1,3)dioxol-5-yl-4-pyridin-2-yl-1H-imidazol-2-yl)benzamide] results in increased expression of GATA2 mRNA (PMID 27188386)
- [NOG protein co-treated with Panobinostat co-treated with the compound co-treated with 4-(5-benzo(1,3)dioxol-5-yl-4-pyridin-2-yl-1H-imidazol-2-yl)benzamide] results in increased expression of GATA2 mRNA (PMID 27188386)
- [NOG protein co-treated with p-Chloromercuribenzoic Acid co-treated with the compound co-treated with 4-(5-benzo(1,3)dioxol-5-yl-4-pyridin-2-yl-1H-imidazol-2-yl)benzamide] results in increased expression of GATA2 mRNA (PMID 27188386)
- [NOG protein co-treated with Phenylmercuric Acetate co-treated with the compound co-treated with 4-(5-benzo(1,3)dioxol-5-yl-4-pyridin-2-yl-1H-imidazol-2-yl)benzamide] results in increased expression of GATA2 mRNA (PMID 27188386)
- [NOG protein co-treated with trichostatin A co-treated with the compound co-treated with 4-(5-benzo(1,3)dioxol-5-yl-4-pyridin-2-yl-1H-imidazol-2-yl)benzamide] results in increased expression of GATA2 mRNA (PMID 27188386)
- [NOG protein co-treated with Valproic Acid co-treated with the compound co-treated with 4-(5-benzo(1,3)dioxol-5-yl-4-pyridin-2-yl-1H-imidazol-2-yl)benzamide] results in increased expression of GATA2 mRNA (PMID 27188386)
- [NOG protein co-treated with belinostat co-treated with the compound co-treated with 4-(5-benzo(1,3)dioxol-5-yl-4-pyridin-2-yl-1H-imidazol-2-yl)benzamide] results in increased expression of GATA3 mRNA (PMID 27188386)
- [NOG protein co-treated with entinostat co-treated with the compound co-treated with 4-(5-benzo(1,3)dioxol-5-yl-4-pyridin-2-yl-1H-imidazol-2-yl)benzamide] results in increased expression of GATA3 mRNA (PMID 27188386)
- [NOG protein co-treated with mercuric bromide co-treated with the compound co-treated with 4-(5-benzo(1,3)dioxol-5-yl-4-pyridin-2-yl-1H-imidazol-2-yl)benzamide] results in increased expression of GATA3 mRNA (PMID 27188386)
- [NOG protein co-treated with Panobinostat co-treated with the compound co-treated with 4-(5-benzo(1,3)dioxol-5-yl-4-pyridin-2-yl-1H-imidazol-2-yl)benzamide] results in increased expression of GATA3 mRNA (PMID 27188386)
- [NOG protein co-treated with p-Chloromercuribenzoic Acid co-treated with the compound co-treated with 4-(5-benzo(1,3)dioxol-5-yl-4-pyridin-2-yl-1H-imidazol-2-yl)benzamide] results in increased expression of GATA3 mRNA (PMID 27188386)
- [NOG protein co-treated with Phenylmercuric Acetate co-treated with the compound co-treated with 4-(5-benzo(1,3)dioxol-5-yl-4-pyridin-2-yl-1H-imidazol-2-yl)benzamide] results in increased expression of GATA3 mRNA (PMID 27188386)
- [NOG protein co-treated with trichostatin A co-treated with the compound co-treated with 4-(5-benzo(1,3)dioxol-5-yl-4-pyridin-2-yl-1H-imidazol-2-yl)benzamide] results in increased expression of GATA3 mRNA (PMID 27188386)
- [NOG protein co-treated with Valproic Acid co-treated with the compound co-treated with 4-(5-benzo(1,3)dioxol-5-yl-4-pyridin-2-yl-1H-imidazol-2-yl)benzamide] results in increased expression of GATA3 mRNA (PMID 27188386)
- [NOG protein co-treated with Vorinostat co-treated with the compound co-treated with 4-(5-benzo(1,3)dioxol-5-yl-4-pyridin-2-yl-1H-imidazol-2-yl)benzamide] results in increased expression of GATA3 mRNA (PMID 27188386)
- [NOG protein co-treated with Panobinostat co-treated with the compound co-treated with 4-(5-benzo(1,3)dioxol-5-yl-4-pyridin-2-yl-1H-imidazol-2-yl)benzamide] results in decreased expression of GATA4 mRNA (PMID 27188386)
- [NOG protein co-treated with Valproic Acid co-treated with the compound co-treated with 4-(5-benzo(1,3)dioxol-5-yl-4-pyridin-2-yl-1H-imidazol-2-yl)benzamide] results in increased expression of GATA5 mRNA (PMID 27188386)
- [NOG protein co-treated with mercuric bromide co-treated with the compound co-treated with 4-(5-benzo(1,3)dioxol-5-yl-4-pyridin-2-yl-1H-imidazol-2-yl)benzamide] results in increased expression of GATA6 mRNA (PMID 27188386)
- [NOG protein co-treated with Panobinostat co-treated with the compound co-treated with 4-(5-benzo(1,3)dioxol-5-yl-4-pyridin-2-yl-1H-imidazol-2-yl)benzamide] results in increased expression of GATA6 mRNA (PMID 27188386)

Compound: dorsomorphin (MeSH C516138)
